Relations of Homo sapiens PPM1G in Comparative Toxicogenomics Database, through Pathway Commons
This database curates links between chemicals and genes. Its gene-to-gene pairs are inferred by rule, often only because both genes are linked to the same chemical, so the cited papers may not show a direct effect.

PPM1G has its expression controlled by FGF2 [PMID 37664457]; PIK3CA [PMID 20453058].
PPM1G has its state changed by OGA.
PPM1G is affected by 2-methylcholine [PMID 21179406]; Arsenic [PMID 25304211]; Bisphenol B [PMID 34186270]; FR900359 [PMID 37730182]; Rosiglitazone [PMID 17639046]; aflatoxin B1 [PMID 27153756]; all-trans-retinoic acid [PMID 16140955, 33167477]; aristolochic acid A [PMID 33212167]; atrazine [PMID 22378314, 31315571]; benzo[a]pyrene [PMID 27901495]; bisphenol A [PMID 29275510, 37567409]; carbamazepine [PMID 25979313]; carmustine [PMID 15980968]; enzyme inhibitor [PMID 23301498]; formaldehyde [PMID 23649840]; ivermectin [PMID 32959892]; lead(0) [PMID 19921347]; oxaliplatin [PMID 17762391]; perfluorohexanesulfonic acid [PMID 25812627]; perfluorononanoic acid [PMID 25812627]; perfluorooctane-1-sulfonic acid [PMID 25812627]; perfluorooctanoic acid [PMID 25812627, 26879310]; ribonucleotide; sodium arsenite [PMID 34032870]; thiophenes [PMID 16140955].
PPM1G is affected by titanium dioxide [PMID 30910687]; valproic acid [PMID 17292431, 23179753, 25979313, 29154799].